Pathway figure: Impact of Hypoxia over Human Viral Infections and Key Cellular Processes
Paper: Impact of Hypoxia over Human Viral Infections and Key Cellular Processes. Antonia Reyes, et al. Int J Mol Sci. 2021 Aug;22(15):7954. PMC8347150, F2
Automatic matches of the figure's words to Homo sapiens gene names (unchecked): F2, GAPDH, LDHA, PDK1, LRP1, FABP3, FABP7, AGPAT2, FASN, IDH1

Caption: Metabolism regulation under hypoxia conditions. Cellular metabolism is affected by hypoxic conditions. Under low oxygen conditions, HIF-1 increases the transcription of enzymes involved in glucose catabolism. Similarly, HIF-1 enhances the anaerobic lactate pathway by increasing the transcription of lactate dehydrogenase A (LDHA). Furthermore, HIF-1 promotes the transcription of glucose transporters to offset low ATP availability. Conversely, pyruvate dehydrogenase kinase 1 (PDK-1) is induced, causing phosphorylation and inactivation of pyruvate dehydrogenase (PDH) to regulate the levels of acetyl-CoA. Additionally, HIF-1 upregulates isocitrate dehydrogenase-1 (IDH-1) and aconitase expression, causing a reduction in acetyl-CoA availability and reducing the activity of the tricarboxylic acid cycle (TCA) to decrease ROS generation by the mitochondria. Furthermore, hypoxia promotes the transcription of LON genes, inhibiting the expression of the Cytochrome c oxidase subunit 4 isoform 1 (COOX4-1). Altogether, HIF-1 upregulates COOX4-2, allowing a cellular environment for optimal use of oxygen during oxidative phosphorylation. Additionally, hypoxic conditions have been reported to affect lipid metabolism. Lipogenesis and lipids are upregulated by HIF-1 through the induction of several target genes, thus promoting fatty acid and triacylglycerol (TGA) synthesis. Additionally, endocytosis of lipoproteins is regulated during hypoxia through the overexpression of the low-density lipoprotein (LDL) receptor-related protein 1 (LRP1) and the very low-density lipoprotein (VLDL) receptor (VLDLR). Moreover, IDH1 is regulated by HIF-1 indirectly, which leads to maintaining fatty acid synthesis through reductive carboxylation. Lipid storage is upregulated by the induction of acylglycerol-3-phosphate acyltransferase 2 (AGPAT2) and lipin-1. Moreover, HIF-1 and HIF-2 inhibit enzymes that participate in fatty acid degradation via a downregulation in the expression of several target genes involved in this process. Green arrows indicate induction or upregulation, and red arrows denote inhibition or downregulation.
